Organism: Escherichia coli K-12

Function
Involved in nucleoside transmembrane transporter activity. Transports nucleosides with a high affinity. Driven by a proton motive force.

Transport
Diadenosine triphosphate: Periplasmic Space => Cytosol; Hydrogen Ion: Periplasmic Space => Cytosol; transporter in Inner Membrane

Enzyme or complex: Transport of a nucleoside (Nucleoside permease nupG, nupG, UniProt P0AFF4)